itpk1, inositol-tetrakisphosphate 1-kinase (Danio rerio)
========================================================

Lipid-related gene in the LIPID MAPS Proteome Database (LMP011746). Gene ID 406290. UniProt Q7ZU91.

Synonyms: zgc:56075; wu:fj15d08
GO function: ATP binding (IEA); inositol-1,3,4-trisphosphate 5-kinase activity (IEA); inositol-1,3,4-trisphosphate 6-kinase activity (IEA); inositol tetrakisphosphate 1-kinase activity (IEA); magnesium ion binding (IEA)
GO process: inositol trisphosphate metabolic process (IEA)
GO component: intracellular (IEA)
Domains: ATP-grasp fold; Inositol-tetrakisphosphate 1-kinase